Possible Homo sapiens genes, matched automatically to the figure's text: GLS

Caption: Schematic representation of glutamine transport, glutaminolysis pathway inhibitors, and its metabolic target. SLC1A5—glutamine transporter; GPNA—L-γ-glutamyl-p-nitroanilide; DON—6-diazo-5-oxo-L-norleucine; EGCG—epigallocatechin-3-gallate; GLS—glutaminase; GDH—glutamate dehydrogenase.
Paper: Targeting Energy Metabolism in Cancer Treatment. Joanna Kubik, et al. Int J Mol Sci. 2022 May;23(10):5572. PMC9146201, F2
Pathway figure: Targeting Energy Metabolism in Cancer Treatment
